S-adenosylmethioninamine biosynthesis in Bacillus velezensis (strain DSM 23117 / BGSC 10A6 / LMG 26770 / FZB42) (Bacillus amyloliquefaciens subsp. plantarum)

Class: Amine and polyamine biosynthesis

Sub-pathway: S-adenosylmethioninamine from S-adenosyl-L-methionine
Step 1 of 1: S-adenosylmethionine decarboxylase proenzyme, gene speH (RBAM_026050), UniProt A7Z7I7, EC 4.1.1.50
  S-adenosyl-L-methionine + H(+) = S-adenosyl 3-(methylsulfanyl)propylamine + CO2 [RHEA:15981]
  Cofactors: pyruvate
  Evidence for the pathway: by sequence model
